EC 1.7.1 (BRENDA)
KEGG pathways: Aminobenzoate degradation; Microbial metabolism in diverse environments; Nitrotoluene degradation
MetaCyc pathways: 2,4,6-trinitrophenol and 2,4-dinitrophenol degradation; 2-nitrobenzoate degradation I; 2-nitrobenzoate degradation II; 4-nitrobenzoate degradation; 4-nitrotoluene degradation II; nitroglycerin degradation; toyocamycin biosynthesis